Pathway figure: Identification of p130Cas/ErbB2-dependent invasive signatures in transformed mammary epithelial cells
Paper: Identification of p130Cas/ErbB2-dependent invasive signatures in transformed mammary epithelial cells. Alessandra Pincini, et al. Cell Cycle. 2013 Aug 1;12(15):2409-2422. PMC3841320, F4
Automatic matches of the figure's words to Homo sapiens gene names (unchecked): DCBLD2, DUSP5, PRDM1, FGFR3, PLAU, HEY1, LAMA3, UPP1, IFNG, NRIP1, CCL20, GNA15, EGR1, HOXA5, TSC22D1, ETS1, SFRP1, THBS1, ETS2

Caption: Figure 4. Ingenuity Systems Analysis of modulated genes upon invasive conditions. (A) Functional network connecting the 91 differentially expressed invasive genes identified in Cas/B2 vs. B2 acini involved in “cellular growth and proliferation, cellular movement, and cancer” from analyses carried on with Ingenuity™ Pathway Analysis. Score = 50. (B) Functional network connecting the 232 differentially expressed invasive genes identified in Cas/B2 vs. Cas acini involved in “cellular movement, skeletal and muscular system development and function, cancer”. Score = 35. Gene products are represented as nodes and biological relationships between two nodes as a line. Continuous lines indicate direct interactions, while dashed lines represent indirect connections. The green and red symbols represent down- and upregulation respectively, while the white symbols indicate genes absent in the data set but related with the data set genes (A and B).
